One subsystem of Haecon_GEMv05, a genome-scale metabolic model of Haemonchus contortus: 37 reactions and 21 genes.

1. S-(hydroxymethyl)glutathione formaldehyde-lyase (glutathione-forming), EC 4.4.1.22
   formaldehyde + GSH <-> hydroxymethylglutathione  (cytosol)
   Genes: V3C99_018973

2. L-phenylalanine carboxy-lyase (phenylethylamine-forming), EC 4.1.1.28
   H+ + phenylalanine -> CO2 + phenethylamine  (cytosol)
   Genes: V3C99_010875

3. Phenethylamine:oxygen oxidoreductase (deaminating), EC 1.4.3.4, 1.4.3.21
   H2O + O2 + phenethylamine -> H+ + H2O2 + NH3 + phenylacetaldehyde  (cytosol)
   Genes: V3C99_013828

4. Formation of Tyraminium
   H+ + NADPH + O2 + phenethylamine -> H2O + NADP+ + tyramine  (cytosol)
   Evidence: PMID 23683503

5. Formation of Dopamine
   H+ + NADPH + O2 + tyramine -> dopamine + H2O + NADP+  (cytosol)
   Evidence: PMID 23683503

6. Dopamine 4-O-Glucuronidation, EC 2.4.1.17
   dopamine + UDP-glucuronate -> H+ + UDP + Dopamine-4-O-Glucuronide  (cytosol)
   Genes: (V3C99_002661 and V3C99_003240) or V3C99_003240
   Evidence: PMID 19116261

7. Dopamine 3-O-Glucuronidation, EC 2.4.1.17
   dopamine + UDP-glucuronate -> H+ + UDP + Dopamine-3-O-Glucuronide  (cytosol)
   Genes: (V3C99_002661 and V3C99_003240) or V3C99_003240
   Evidence: PMID 23683503

8. MAR04702, EC 4.1.1.-
   homogentisate + NADPH + O2 -> CO2 + gentisate aldehyde + H2O + NADP+  (cytosol)

9. NADPH:oxygen oxidoreductase, EC 1.11.1.-, 1.6.3.1
   H+ + NADPH + O2 -> H2O2 + NADP+  (cytosol)
   Genes: V3C99_002766 or V3C99_002767

10. MAR08530, EC 1.1.1.1
   formaldehyde + GSH + NAD+ <-> formylglutathione + H+ + NADH  (cytosol)
   Genes: V3C99_015227 or V3C99_016776

11. MAR08540
   5,6-dihydroxyindole-2-carboxylate + O2 + indole-5,6-quinone -> H2O + eumelanin  (cytosol)

12. Glucuronosyltransferase, EC 2.4.1.17
   UDP-glucuronate + 3,5,3,5-Tetraiodothyroacetate -> H+ + UDP + 3,5,3,5-Tetraiodothyroacetate-Beta-D-Glucuronoside  (cytosol)
   Genes: V3C99_007068 or V3C99_007540
   Evidence: PMID 3090812, 7364927, 8070342, 9633995

13. Glucuronosyltransferase, EC 2.4.1.17
   UDP-glucuronate + 3,5,3,5-Tetraiodothyroacetate -> H+ + UDP + 3,5,3,5-Tetraiodothyroacetate-Beta-D-Glucuronoside  (endoplasmic reticulum)
   Genes: V3C99_007068 or V3C99_007069 or V3C99_007540 or V3C99_012650 or V3C99_012940 or V3C99_012941
   Evidence: PMID 3090812, 7364927, 8070342, 9633995

14. Glucuronosyltransferase, EC 2.4.1.17
   UDP-glucuronate + 3,3,5-Triiodothyroacetate -> H+ + UDP + 3,3,5-Triiodothyroacetate-Beta-D-Glucuronoside  (cytosol)
   Genes: V3C99_007068 or V3C99_007540
   Evidence: PMID 2229315, 8070342, 9633995

15. Glucuronosyltransferase, EC 2.4.1.17
   UDP-glucuronate + 3,3,5-Triiodothyroacetate -> H+ + UDP + 3,3,5-Triiodothyroacetate-Beta-D-Glucuronoside  (endoplasmic reticulum)
   Genes: V3C99_007068 or V3C99_007069 or V3C99_007540 or V3C99_012650 or V3C99_012940 or V3C99_012941
   Evidence: PMID 2229315, 8070342, 9633995

16. Glucuronosyltransferase, EC 2.4.1.17
   UDP-glucuronate + 3,5,3-Triiodothyroacetate -> H+ + UDP + 3,5,3-Triiodothyroacetate-Beta-D-Glucuronoside  (cytosol)
   Genes: V3C99_007068 or V3C99_007540
   Evidence: PMID 2229315, 8070342, 9633995

17. Glucuronosyltransferase, EC 2.4.1.17
   UDP-glucuronate + 3,5,3-Triiodothyroacetate -> H+ + UDP + 3,5,3-Triiodothyroacetate-Beta-D-Glucuronoside  (endoplasmic reticulum)
   Genes: V3C99_007068 or V3C99_007069 or V3C99_007540 or V3C99_012650 or V3C99_012940 or V3C99_012941
   Evidence: PMID 2229315, 8070342, 9633995

18. Glucuronosyltransferase, EC 2.4.1.17
   UDP-glucuronate + 3,5-Diiodothyroacetate -> H+ + UDP + 3,5-Diiodothyroacetate-Beta-D-Glucuronoside  (cytosol)
   Genes: V3C99_007068 or V3C99_007540
   Evidence: PMID 2627761, 7410532, 8070342, 9633995

19. Glucuronosyltransferase, EC 2.4.1.17
   UDP-glucuronate + 3,5-Diiodothyroacetate -> H+ + UDP + 3,5-Diiodothyroacetate-Beta-D-Glucuronoside  (endoplasmic reticulum)
   Genes: V3C99_007068 or V3C99_007069 or V3C99_007540 or V3C99_012650 or V3C99_012940 or V3C99_012941
   Evidence: PMID 2627761, 7410532, 8070342, 9633995

20. Peroxidase, EC 1.11.1.7
   H2O2 + dopamine -> 2 H2O + dopamine-O-quinone  (lysosome)
   Genes: V3C99_007942
   Evidence: PMID 9164836

21. Peroxidase, EC 1.11.1.7
   H2O2 + dopamine -> 2 H2O + dopamine-O-quinone  (peroxisome)
   Evidence: PMID 9164836

22. MAR03599
   H+ + L-dopachrome + NADH <-> 2-carboxy-2,3-dihydro-5,6-dihydroxyindole + NAD+  (cytosol)
   Evidence: PMID 11744399

23. Methionine Synthase, EC 2.1.1.13
   noradrenaline -> 5 H+ + noradrenochrome  (endoplasmic reticulum)

24. Acetylation of Tyrosine, EC 2.3.1.1
   acetyl-CoA + tyrosine -> CoA + H+ + N-Acetyl-Tyrosine  (mitochondria)
   Evidence: PMID 7705801, 2507878, 11005799

25. Alternative Route for Formation of Succinylacetone, from Fumarylacetoacetate
   fumarylacetoacetate + H+ + NADH -> NAD+ + Succinyl-Acetoacetate  (cytosol)
   Evidence: PMID 270706, 8790725, 12052898, 16448836, 7246125, 8776026

26. Alternative Route for Formation of Succinylacetone, from Succinyl-Acetoacetate
   H+ + Succinyl-Acetoacetate -> CO2 + Succinylacetone  (cytosol)
   Evidence: PMID 270706, 8790725, 12052898, 16448836, 7246125, 8776026

27. Alternative Route for Formation of Succinylacetone, from Maleylacetoacetate
   4-maleylacetoacetate + H+ + NADH -> NAD+ + Succinyl-Acetoacetate  (cytosol)
   Evidence: PMID 270706, 8790725, 12052898, 16448836, 7246125, 8776026

28. Formation of Vanilpyruvic Acid from Vanilalanine, EC 2.6.1.2
   3-O-methyldopa + AKG <-> glutamate + Vanilpyruvic Acid  (cytosol)
   Genes: V3C99_005702 or V3C99_005703

29. Formation of Vanil-Lactate
   H+ + NADH + Vanilpyruvic Acid <-> NAD+ + Vanil-Lactate  (cytosol)

30. Acetylation of 3-Methoxy-Tyrosine
   acetyl-CoA + 3-O-methyldopa -> CoA + H+ + N-Acetylvanilalanine  (mitochondria)

31. 3, 4-Dihydroxyphenylethanol:NADP+ Reductase, EC 1.1.1.2
   3,4-dihydroxyphenylacetaldehyde + H+ + NADPH -> NADP+ + 3,4-Dihydroxyphenylethanol  (cytosol)
   Genes: V3C99_000626 or V3C99_006736 or V3C99_007720
   Evidence: PMID 10797558

32. L-Dopachrome Decarboxylation
   H+ + L-dopachrome -> CO2 + dopaminochrome  (cytosol)
   Evidence: PMID 23683503

33. 2, 3-Dihydro-1H-Indole-5, 6-Dione Tautomerization
   2,3-Dihydro-1H-Indole-5,6-Dione <-> dopaminochrome  (cytosol)

34. Cysteinylglycine Dipeptidase
   H2O + 5-S-Cysteinylglycine Dopa -> glycine + 5-S-cysteinyldopa  (extracellular)
   Evidence: PMID 9195564

35. Dopamine-O-Quinone Oxidase
   dopamine-O-quinone + H2O2 -> H2O + 6-Hydroxydopamine-Quinone  (cytosol)
   Evidence: PMID 10563835

36. Dopamine-O-Quinone Cysteine Addition
   cysteine + dopamine-O-quinone -> 5-S-Cysteinyldopamine  (cytosol)
   Evidence: PMID 9952424

37. Leukoaminochrome Autoxidation
   leukoaminochrome + O2 -> H2O2 + 2,3-Dihydro-1H-Indole-5,6-Dione  (cytosol)
   Evidence: PMID 22966478

Subsystem: Tyrosine metabolism